RHEA:85435: 1,2-di-(9Z)-octadecenoyl-sn-glycero-3-phospho-L-serine(in) = 1,2-di-(9Z)-octadecenoyl-sn-glycero-3-phospho-L-serine(out)

Left side:
- 1,2-di-(9Z)-octadecenoyl-sn-glycero-3-phospho-L-serine [1,2-dioleoyl-sn-glycero-3-phospho-L-serine(1−)] (inside): CHEBI:74905; formula C42H77NO10P, charge -1; SMILES CCCCCCCC/C=C\CCCCCCCC(=O)OC[C@H](COP(=O)([O-])OC[C@H]([NH3+])C(=O)[O-])OC(=O)CCCCCCC/C=C\CCCCCCCC
Right side:
- 1,2-di-(9Z)-octadecenoyl-sn-glycero-3-phospho-L-serine [1,2-dioleoyl-sn-glycero-3-phospho-L-serine(1−)] (outside): CHEBI:74905; formula C42H77NO10P, charge -1; SMILES CCCCCCCC/C=C\CCCCCCCC(=O)OC[C@H](COP(=O)([O-])OC[C@H]([NH3+])C(=O)[O-])OC(=O)CCCCCCC/C=C\CCCCCCCC
Reaction SMILES (left to right): CCCCCCCC/C=C\CCCCCCCC(=O)OC[C@H](COP(=O)([O-])OC[C@H]([NH3+])C(=O)[O-])OC(=O)CCCCCCC/C=C\CCCCCCCC>>CCCCCCCC/C=C\CCCCCCCC(=O)OC[C@H](COP(=O)([O-])OC[C@H]([NH3+])C(=O)[O-])OC(=O)CCCCCCC/C=C\CCCCCCCC
Status: approved, transport across a membrane, chemically balanced.
Specific form of: a 1,2-diacyl-sn-glycero-3-phospho-L-serine(in) = a 1,2-diacyl-sn-glycero-3-phospho-L-serine(out) (RHEA:38663)

Literature: PMID:32005660
